Automatic matches of the figure's words to Homo sapiens gene names (unchecked): CHIA, PCLO, SI, STH, AGA, GAL, BAD

Paper: PMC7460641
Pathway figure: Oxidant-Induced Alterations in the Adipocyte Transcriptome: Role of the Na,K-ATPase Oxidant Amplification Loop
